ZNF277
Organism: Homo sapiens
Identifier: Q9NRM2
Protein name: Zinc finger protein 277

Regulation collected from pathway and interaction resources:
Signalling regulators without a cited paper, each activates ZNF277: CLK4 [Wang]
Binding partners, no direction known: COIL [HPRD, SPIKE; PMID 16713569]

Intercellular roles and location: intracellular